Organism: Escherichia coli K-12 MG1655
Source: EcoCyc 27.1

Reaction steps:
1. coenzyme A + acetate + ATP <=> acetyl-CoA + diphosphate + AMP (EC 6.2.1.1)
   enzyme: acetyl-CoA synthetase (AMP-forming), encoded by acs (b4069); cofactors: Mg2+; inhibited by diphosphate, EDTA, propanoate (competitive), AMP; Km acetate 200 µM, acetate 240 µM, ATP 150 µM; kcat acetate 1.62 /s; evidence: experimental, PMID 21941, 7751300, 15327942, 24835953. Note: Substrate specificity of the enzyme has been determined. Mg2+ can be substituted by Mn2+ and Ca2+ [PMID 15327942].

Genes (1): acs

Pathway name: acetate conversion to acetyl-CoA

Identifier: PWY0-1313
Synonyms: acetic acid conversion to acetyl-CoA
Pathway class: Carboxylates Degradation
Part of: superpathway of acetate utilization and formation
Evidence: experimental

Summary:
In the absence of other substrates, acetate can serve as a total source of carbon and energy for E. coli. This so-called Acs pathway functions in a mainly anabolic role, scavenging acetate present in the extracellular medium. Induction of acs expression functions as the metabolic switch activating this pathway [PMID 10894724, 21122111].

 Acs activity constitutes one of two distinct pathways by which E. coli activates acetate to acetyl-CoA. The acs pathway is an inducible pathway that plays a major role in the aerobic utilization of acetate. Mutant strains blocked in the acs pathway grow poorly on acetate. Mutants blocked in both pathways are unable to grow on acetate. Because it is a high-affinity system, the acs pathway is the major scavenger of acetate when extracellular concentrations of it are low. It also enables E. coli to utilize propanoate. 

Review: Clark, D.P. and John E. Cronan. EcoSal module 3.4.4 

An acs mutant strain grows poorly on solid media with low concentrations of acetate as the sole source of carbon [PMID 7751300].
